Rgs19 (MGI:MGI:1915153)
Organism: Mus musculus
Type: Gene Ontology causal activity model

Annotated activities:
- Rgs19 has protein binding; input Gipc1 [PMID 9770488]